MCM6 (minichromosome maintenance complex component 6)
Signalling relations curated in SPIKE. Organism: Homo sapiens.

Member of: MCM2-7 (complex); Mcm2-7 complex (complex); MCM (complex)
Upstream: ATM regulates (effect not stated) MCM6 by phosphorylation [Olsen 2010, PMID 20068231] [Matsuoka 2007, PMID 17525332]
Upstream: MYCN activates (+) MCM6 by transcription regulation [Koppen 2007, PMID 17826980]
Upstream: E2F4 activates (+) MCM6 by transcription regulation. CDTYPE:UNKNOWN_TRANSITION
CELLDESIGNER_TYPE: TRANSCRIPTIONGenerated from Curie catalysis cre1132 and reaction (re1132) [Calzone 2008, PMID 18319725]
Upstream: E2F3 activates (+) MCM6 by transcription regulation. CDTYPE:UNKNOWN_TRANSITION
CELLDESIGNER_TYPE: TRANSCRIPTIONGenerated from Curie catalysis cre1069 and reaction (re1069) [Calzone 2008, PMID 18319725]
Upstream: PRKDC regulates (effect not stated) MCM6 by phosphorylation [Olsen 2010, PMID 20068231]
Upstream: ATR regulates (effect not stated) MCM6 by phosphorylation [Olsen 2010, PMID 20068231]
Upstream: E2F1-3 activates (+) MCM6 by transcription regulation [Heald 1993, PMID 8348613]
Interacts with: HLA-B (Y2H) [PMID 17145710]; MCC (Y2H) [PMID 17145710]; IL36RN (IP) [PMID 16189514]; SSRP1 (IP) [PMID 16902406]; TRAF6 (Y2H) [PMID 17145710]; ING5 (IP) [PMID 16189514]; SCNM1 (IP) [PMID 16189514]; MLLT3 (IP) [PMID 16189514]; MCM4 (Y2H) [PMID 17145710]; ORC6 (Y2H) [PMID 17145710]; MCM2 (IP) [PMID 16189514]; MCM7 (Y2H) [PMID 17145710]; MCM6 (Y2H) [PMID 16189514]; MCM6 (Y2H) [PMID 16189514]; MCM3 (IP) [PMID 16189514]; SMC1A (Y2H) [PMID 17145710]; MCM10 (IP) [PMID 11095689, 16189514]; CCNA1 (IP) [PMID 15232106, 16189514]; PSMA1 (IP) [PMID 16189514, 16713569]; CATSPERT (IP) [PMID 16189514]; GMNN (IP) [PMID 15232106, 16189514]